Ighg2b (MGI:MGI:96445)
Organism: Mus musculus
Type: Gene Ontology causal activity model

Annotated activities:
- Ighg2b has antigen binding [direct assay: PMID 11901193]
- Ighg2b has antigen binding; occurs in serum [direct assay: PMID 14988498]
- Ighg2b acts causally upstream of or within positive regulation of immune response [direct assay: PMID 10395649]
- Ighg2b acts causally upstream of or within immunoglobulin mediated immune response [direct assay: PMID 12882831]
- Ighg2b acts causally upstream of or within phagocytosis, recognition [direct assay: PMID 9743367]
- Ighg2b acts causally upstream of or within positive regulation of type IIa hypersensitivity [direct assay: PMID 11901193]
- Ighg2b acts causally upstream of or within positive regulation of type I hypersensitivity [direct assay: PMID 6952213]
- Ighg2b acts causally upstream of or within humoral immune response mediated by circulating immunoglobulin [direct assay: PMID 14988498]
- Ighg2b acts causally upstream of or within phagocytosis, engulfment [direct assay: PMID 11911824]
- Ighg2b acts causally upstream of or within complement activation, classical pathway [direct assay: PMID 11901193]
- Ighg2b acts causally upstream of or within positive regulation of phagocytosis [direct assay: PMID 8769481]
Other statements:
- Ighg2b (located in extracellular region) [direct assay: PMID 17658279]
- Ighg2b (part of immunoglobulin complex, circulating (part of serum)) [direct assay: PMID 14988498]
- Ighg2b (part of immunoglobulin complex, circulating) [direct assay: PMID 10704460]